LEM3, Lem3p (Saccharomyces cerevisiae S288c)
============================================

Lipid-related gene in the LIPID MAPS Proteome Database (LMP007495). Gene ID 855393. UniProt P42838.

Synonyms: BRE3; ROS3
Function: Involved in the asymmetrical organization of phosphatidylethanolamine in the plasma membrane.
Similarity: Belongs to the CDC50/LEM3 family
Similarity: Belongs to the CDC50/LEM3 family. {ECO:0000305}.
Subcellular Location: Cell membrane; Multi-pass membrane protein.
Subunit: Monomer.
GO function: phospholipid-translocating ATPase activity (IMP)
GO process: cell surface receptor signaling pathway (IMP); phospholipid translocation (IMP)
GO component: endoplasmic reticulum (IDA); integral component of membrane (ISS); plasma membrane (IDA)
Domains: CDC50/LEM3 family